RHEA:54644: trans-4-hydroxy-L-proline dehydratase

Enzyme classification: EC 4.2.1.172, trans-4-hydroxy-L-proline dehydratase
Equation: trans-4-hydroxy-L-proline = (S)-1-pyrroline-5-carboxylate + H2O + H(+)
Left side:
- trans-4-hydroxy-L-proline [trans-4-hydroxy-L-proline zwitterion]: CHEBI:58375; formula C5H9NO3, charge 0; SMILES O=C([O-])[C@@H]1C[C@@H](O)C[NH2+]1
Right side:
- (S)-1-pyrroline-5-carboxylate: CHEBI:17388; formula C5H6NO2, charge -1; SMILES O=C([O-])[C@@H]1CCC=N1
- H2O [water]: CHEBI:15377; formula H2O, charge 0; SMILES O
- H(+) [hydron]: CHEBI:15378; formula H, charge 1; SMILES [H+]
Reaction SMILES (left to right): O=C([O-])[C@@H]1C[C@@H](O)C[NH2+]1>>[H][C@@]1(C(=O)[O-])CCC=N1.[H]O[H].[H+]
Status: approved, chemically balanced.
Cross-references: MetaCyc RXN-18502; KEGG R11819

Enzymes curated in Swiss-Prot (1 proteins, 1 organisms):
- Clostridioides difficile (Peptoclostridium difficile): pflD, Trans-4-hydroxy-L-proline dehydratase (A0A031WDE4; experimental; PMID:28183913)

Literature: PMID:28183913
